# INPPL1
Type: protein
Organism: Homo sapiens
Identifier: O15357
Protein name: Phosphatidylinositol 3,4,5-trisphosphate 5-phosphatase 2

Curated causal relations that act on it:
1. SRC (Proto-oncogene tyrosine-protein kinase Src) up-regulates INPPL1 by phosphorylation at Tyr986 (NSFNNPAyYVLEGVP), Tyr987 (SFNNPAYyVLEGVPH).
  Evidence (PMID 12235291; Homo sapiens): Ship2 could be phosphorylated in vitro by recombinant src kinase and tyrosines 986-987 in the npxy motif of ship2 appear to be the major sites of phosphorylation for src both in vitro and in vivo.